Organism: Mammalia
Source: CORUM
Cell line: HEK 293T cells
Purification: confocal microscopy
Reference: PMID 11535606

Subunits (3):
- Arrb2: Beta-arrestin-2 
- RAMP1: Receptor activity-modifying protein 1
- CALCRL: Calcitonin gene-related peptide type 1 receptor

Complex: CRLR-RAMP1-ARRB2 complex
When RAMP1 is expressed with CRLR, it is targeted to the cell surface as a 1:1 heterodimer. CGRP (calcitonin gene-related peptide) binding and receptor activation lead to the phosphorylation of CRLR and the internalization of the receptor as a stable complex. The authers describe that upon a 30-min CGRP treatment, the beta-arrestin2-YFP was redistributed into endocytic vesicles where it co-localized with myc-RAMP1 and HA-CRLR.
Functions: G-protein coupled receptor signaling pathway; plasma membrane
